Pathway figure: Targetable metabolic pathways and inhibitors in NSCLC
Paper: Metabolic reprogramming and therapeutic targeting in non-small cell lung cancer: emerging insights beyond the Warburg effect. Hong Cai, et al. Front Oncol. 2025;15(NA). PMC12133740, F3
Possible Homo sapiens genes, matched automatically to the figure's text: EGFR, ALK, MTOR, MYC, PFKFB3, PGK1, PHGDH, PSAT1, PSPH, LDHA, ACLY, SCD, FASN, FAS, OTC, ARG1, ASS1, ASL, SLC3A2, SLC7A5, SLC5A6, SLC1A5

Caption: Targetable metabolic pathways and inhibitors in NSCLC.This schematic highlights key metabolic pathways reprogrammed in NSCLC cells and outlines current therapeutic targets under investigation. Central carbon metabolism—including glycolysis, the pentose phosphate pathway (PPP), TCA cycle, and OXPHOS—is regulated by oncogenic signaling pathways such as PI3K/mTOR and MAPK/ERK, often activated by mutations in receptor tyrosine kinases (EGFR, ALK, MET). Metabolic enzymes (e.g., HK2, PFKFB3, LDHA, PHGDH, PKM2, ACLY, FASN, SCD, GLS1) and transporters (e.g., SLC1A5/SLC7A5) are shown with corresponding small-molecule inhibitors (e.g., 2-DG, BAY-876, PFK158, Oxamate, PX-478, CB-839, TVB2640, MF-438, JPH203), many of which are being evaluated in preclinical or clinical settings. The diagram also illustrates amino acid metabolism (e.g., glutaminolysis, serine biosynthesis, arginine and proline metabolism), emphasizing the metabolic plasticity of NSCLC and the opportunities for combinatorial metabolic interventions. This comprehensive map provides a framework for rational design of therapies targeting metabolic vulnerabilities in NSCLC
